Pathway figure: Relationship of the hexosamine pathway with O-GlcNAcylation of proteins
Paper: The Role of O-GlcNAc Signaling in the Pathogenesis of Diabetic Retinopathy. Richard D. Semba, et al. Proteomics Clin Appl. ;8(0):218-231. PMC4037871, F1

Caption: Relationship of the hexosamine pathway with O-GlcNAcylation of proteins. The rate-limiting enzyme for entry into the pathway is GFAT. The major end product of the pathway is UDP-GlcNAC, which catalyzes the addition of O-GlcNAc to serine and threonine residues of proteins.
